RCI3
Organism: Arabidopsis thaliana

Receptors in cell-cell communication lists:
- BRL2 (Serine/threonine-protein kinase BRI1-like 2): listed by PlantPhoneDB; from IntAct; from BIOGRID